Target: PAGR1
Organism: Homo sapiens
Identifier: Q9BTK6
Protein name: PAXIP1-associated glutamate-rich protein 1

Regulation collected from pathway and interaction resources:
Binding partners, no direction known: NCOA1 [IntAct, Lit-BM-17, SPIKE; PMID 19039327]; PAXIP1 [BioGRID, HINT, HPRD, IntAct; PMID 19124460, 17178841, 17500065, 33961781]

Intercellular roles and location: intracellular